Pathway: CTP biosynthesis via salvage pathway
Organism: Aeromonas hydrophila subsp. hydrophila (strain ATCC 7966 / DSM 30187 / BCRC 13018 / CCUG 14551 / JCM 1027 / KCTC 2358 / NCIMB 9240 / NCTC 8049)

Class: Pyrimidine metabolism

Sub-pathway: CTP from cytidine
Step 1 of 3: Uridine kinase, gene udk (AHA_2235), UniProt A0KKF8, EC 2.7.1.48
  uridine + ATP = UMP + ADP + H(+) [RHEA:16825]
  cytidine + ATP = CMP + ADP + H(+) [RHEA:24674]
  Location: Cytoplasm
  Evidence for the pathway: by sequence model
